Pathway figure: Hedgehog signaling regulates the development and treatment of glioblastoma
Paper: Hedgehog signaling regulates the development and treatment of glioblastoma. Hongping Wang, et al. Oncol Lett. 2022 Sep;24(3):294. PMC9353242, F2
Possible Homo sapiens genes, matched automatically to the figure's text: NANOG, QKI, NEU4, SMO, DLG5, GLI2, GSC
Possible Mus musculus genes, matched automatically to the figure's text: Nanog, Qki, Neu4, tch, Smo, Dlg5, Gli2, Gsc

Caption: Related homolog genes (e.g. QKI), transcription factors (e.g. NANOG) and sialidase (e.g. NEU4) are able to activate the HH signaling pathway to maintain the self-renewal ability of GSCs by increasing SHH/GLI1 expression. ID1 and DLG5 inhibit cullin-3 ubiquitin ligase, activate HH signaling and promote GSC proliferation and tumorigenicity. DRP5 is specifically upregulated in the proneural subtype of GSC. NS activates the Wnt and HH signaling pathways by regulating the β/AKT axis of β-catenin and Gli1, respectively. Vascular endothelial cells in the tumor microenvironment may provide SHH to further activate HH signaling pathways, thereby promoting GSC properties. QKI, Quaking homolog; DRP5, dihydro pyrimidine-associated protein 5; SHH, Sonic Hedgehog; GBM, glioblastoma; SMO, smoothened; Gli, glioma-associated oncogene; GSC, glioblastoma stem cells; ID1, differentiation inhibitor 1; NS, microenvironmental nutritional stress; DLG5, discs large homolog 5.
